An enzyme

Reaction
2-acetyl-1-alkyl-sn-glycerol + H2O = 1-alkyl-sn-glycerol + acetate

Reactions in KEGG
1-Alkyl-2-acetyl-sn-glycerol + H2O <=> 1-Alkyl-sn-glycerol + Acetate (R04043)

Substrates
2-acetyl-1-alkyl-sn-glycerol; H2O

Products
1-alkyl-sn-glycerol; acetate

The enzyme described above: acetylalkylglycerol acetylhydrolase
EC 3.1.1.71
Class: Hydrolases > Acting on ester bonds > Carboxylic-ester hydrolases
Systematic name: 2-acetyl-1-alkyl-sn-glycerol acetylhydrolase
Also called: alkylacetylglycerol acetylhydrolase

Comment
Hydrolysis of the acetyl group from the 1-alkyl-2-acetyl and 1-alkyl-3-acetyl substrates occurs at apparently identical rates. The enzyme from Erlich ascites cells is membrane-bound. It differs from lipoprotein lipase (EC 3.1.1.34) since 1,2-diacetyl-sn-glycerols are not substrates. It also differs from EC 3.1.1.47, 1-acetyl-2-alkyl-glycerophosphocholine esterase.

History
EC 3.1.1.71 created 1999

References
Blank ML et al. Characterization of the enzymatic hydrolysis of acetate from alkylacetylglycerols in the de novo pathway of PAF biosynthesis. Biochim Biophys Acta 1042:153-8 (1990) PMID:2302414
